Organism: Homo sapiens

Regulation collected from pathway and interaction resources:
1. E2F4 (Transcription factor E2F4) regulates transcription of [this gene product] [HTRIdb; PMID 17531812]

Intercellular roles and location: intracellular

Target: POU3F4
Identifier: P49335
Protein name: POU domain, class 3, transcription factor 4